A mathematical model

263. ATP:FMN adenylyltransferase: ATP [intracellular] + FMN [intracellular] => Pyrophosphate [intracellular] + FAD [intracellular]
264. FAD nucleotidohydrolase: FAD [intracellular] + H2O [intracellular] => AMP [intracellular] + FMN [intracellular] + 2 H+ [intracellular]
265. Symport: (L-Lysine:H+): L-Lysine (E) [extracellular] + H+ (pmf associated) [intracellular] <=> L-Lysine [intracellular] + H+ [intracellular]
266. Farnesyl-diphosphate:farnesyl-diphosphate farnesyltransferase: 2 trans,trans-Farnesyl diphosphate [intracellular] => Pyrophosphate [intracellular] + Presqualene diphosphate [intracellular] + H+ [intracellular]
267. NADPH:oxidized-thioredoxin oxidoreductase: Oxidized thioredoxin [intracellular] + NADPH [intracellular] + H+ [intracellular] => Thioredoxin [intracellular] + NADP+ [intracellular]
268. Symport: (L-Asparagine:H+): L-Asparagine (E) [extracellular] + H+ (pmf associated) [intracellular] <=> L-Asparagine [intracellular] + H+ [intracellular]
269. Symport: (L-Phenylalanine:H+): L-Phenylalanine (E) [extracellular] + H+ (pmf associated) [intracellular] <=> L-Phenylalanine [intracellular] + H+ [intracellular]
270. Symport: (L-Serine:H+): L-Serine (E) [extracellular] + H+ (pmf associated) [intracellular] <=> L-Serine [intracellular] + H+ [intracellular]
271. 2'-Deoxyuridine 5'-diphosphate:oxidized-thioredoxin: Thioredoxin [intracellular] + UDP [intracellular] => dUDP [intracellular] + Oxidized thioredoxin [intracellular] + H2O [intracellular]
272. 2'-Deoxyadenosine 5'-diphosphate:oxidized-thioredoxin: Thioredoxin [intracellular] + ADP [intracellular] => dADP [intracellular] + Oxidized thioredoxin [intracellular] + H2O [intracellular]
273. Symport: (L-Isoleucine:H+): L-Isoleucine (E) [extracellular] + H+ (pmf associated) [intracellular] <=> L-Isoleucine [intracellular] + H+ [intracellular]
274. Symport: (L-Glutamine:H+): L-Glutamine (E) [extracellular] + H+ (pmf associated) [intracellular] <=> L-Glutamine [intracellular] + H+ [intracellular]
275. Symport: (L-Glutamate:H+): L-Glutamate (E) [extracellular] + H+ (pmf associated) [intracellular] <=> L-Glutamate [intracellular] + H+ [intracellular]
276. Symport: (L-Aspartate:H+): L-Aspartate (E) [extracellular] + H+ (pmf associated) [intracellular] <=> L-Aspartate [intracellular] + H+ [intracellular]
277. Symport: (L-Histidine:H+): L-Histidine (E) [extracellular] + H+ (pmf associated) [intracellular] <=> L-Histidine [intracellular] + H+ [intracellular]
278. Symport: (Tryptophan:H+): L-Tryptophan (E) [extracellular] + H+ (pmf associated) [intracellular] <=> L-Tryptophan [intracellular] + H+ [intracellular]
279. 3.5.4.1: 5-Methylcytosine [intracellular] + H2O [intracellular] <=> Thymine [intracellular] + NH3 [intracellular]
280. Symport: (L-Methionine:H+): L-Methionine (E) [extracellular] + H+ (pmf associated) [intracellular] <=> L-Methionine [intracellular] + H+ [intracellular]
281. Symport: (L-Tyrosine:H+): L-Tyrosine (E) [extracellular] + H+ (pmf associated) [intracellular] <=> L-Tyrosine [intracellular] + H+ [intracellular]
282. Symport: (L-Arginine:H+): L-Arginine (E) [extracellular] + H+ (pmf associated) [intracellular] => L-Arginine [intracellular] + H+ [intracellular]
283. ATP:L-methione S-adenosyltransferase: ATP [intracellular] + L-Methionine [intracellular] + H2O [intracellular] => Orthophosphate [intracellular] + Pyrophosphate [intracellular] + S-Adenosyl-L-methionine [intracellular] + H+ [intracellular]
284. 2.5.1.49: O-Acetyl-L-homoserine [intracellular] + Thiosulfate [intracellular] + Thioredoxin [intracellular] => L-Homocysteine [intracellular] + Sulfite [intracellular] + Oxidized thioredoxin [intracellular] + Acetate [intracellular] + 2 H+ [intracellular]
285. Symport: (L-Cysteine:H+): L-Cysteine (E) [extracellular] + H+ (pmf associated) [intracellular] <=> L-Cysteine [intracellular] + H+ [intracellular]
286. Orotidine-5'-phosphate carboxy-lyase: Orotidine 5'-phosphate [intracellular] + H+ [intracellular] => UMP [intracellular] + CO2 [intracellular]
287. UMP:pyrophosphate phosphoribosyltransferase: UMP [intracellular] + Pyrophosphate [intracellular] + H+ [intracellular] => Uracil [intracellular] + 5-Phospho-alpha-D-ribose 1-diphosphate [intracellular]
288. Uridine 5'-monophosphate phosphohydrolase: UMP [intracellular] + H2O [intracellular] => Uridine [intracellular] + Orthophosphate [intracellular]
289. CDPdiacylglycerol:L-serine 3-O-phosphatidyltransferase: CDPdiacylglycerol [intracellular] + L-Serine [intracellular] => CMP [intracellular] + Phosphatidylserine [intracellular] + H+ [intracellular]
290. 2.7.8.5: CDPdiacylglycerol [intracellular] + Glycerol 1-phosphate [intracellular] => CMP [intracellular] + Phosphatidylglycerophosphate [intracellular]
291. Influx: (Potassium): Potassium (E) [extracellular] => Potassium [intracellular]
292. (3S)-3-Hydroxyacyl-CoA:NAD+ oxidoreductase: (Hydroxymethylphenyl)succinyl-CoA [intracellular] + NAD+ [intracellular] <=> Benzoylsuccinyl-CoA [intracellular] + NADH [intracellular] + H+ [intracellular]
293. L-Glutamate:tRNA(Glu) ligase (AMP-forming): tRNA(Glu) [intracellular] + L-Glutamate [intracellular] + ATP [intracellular] => L-Glutamyl-tRNA(Glu) [intracellular] + Pyrophosphate [intracellular] + AMP [intracellular] + H+ [intracellular]
294. Symport: (L-Ornithine:H+): L-Ornithine (E) [extracellular] + H+ (pmf associated) [intracellular] => L-Ornithine [intracellular] + H+ [intracellular]
295. L-Aspartate:tRNA(Asp) ligase (AMP-forming): tRNA(Asp) [intracellular] + L-Aspartate [intracellular] + ATP [intracellular] => L-Aspartyl-tRNA(Asp) [intracellular] + Pyrophosphate [intracellular] + AMP [intracellular] + H+ [intracellular]
296. Adenosine 3',5'-bisphosphate 3'(2')-phosphohydrolase: Adenosine 3',5'-bisphosphate [intracellular] + H2O [intracellular] => AMP [intracellular] + Orthophosphate [intracellular]
297. Archaeol Synthesis: 2,3-Bis-O-(geranylgeranyl)glycerol 1-phosphate [intracellular] + H2O [intracellular] + 8 NADPH [intracellular] + 8 H+ [intracellular] => 2,3-Di-O-phytanyl-sn-glycerol [intracellular] + Orthophosphate [intracellular] + 8 NADP+ [intracellular]
298. Influx Diffusion: (Na+): Sodium (E) [extracellular] => Sodium [intracellular]
299. 1.3.99.1: FADH2 [intracellular] + Menaquinone [intracellular] => FAD [intracellular] + Menaquinol [intracellular]
300. Adenosine 5'-monophosphate phosphohydrolase: AMP [intracellular] + H2O [intracellular] => Adenosine [intracellular] + Orthophosphate [intracellular]
301. Antiport: (Ornithine:L-Arginine): L-Ornithine [intracellular] + L-Arginine (E) [extracellular] => L-Ornithine (E) [extracellular] + L-Arginine [intracellular]
302. Excretion: (L-Ornithine): L-Ornithine [intracellular] => L-Ornithine (E) [extracellular]
303. UDPglucose:alpha-D-galactose-1-phosphate uridylyltransferase: UDPglucose [intracellular] + alpha-D-Galactose 1-phosphate [intracellular] <=> D-Glucose 1-phosphate [intracellular] + UDP-D-galactose [intracellular]
304. D-Mannose 6-phosphate 1,6-phosphomutase: D-Mannose 6-phosphate [intracellular] <=> D-Mannose 1-phosphate [intracellular]
305. Acetyl-CoA:D-glucosamine-6-phosphate N-acetyltransferase: Acetyl-CoA [intracellular] + D-Glucosamine 6-phosphate [intracellular] => CoA [intracellular] + N-Acetyl-D-glucosamine 6-phosphate [intracellular]
306. Phsophatidyl-L-serine carboxy-lyase: Phosphatidylserine [intracellular] => Phosphatidylethanolamine [intracellular] + CO2 [intracellular]
307. alpha-D-Glucose 1-phosphate 1,6-phosphomutase: D-Glucose 1-phosphate [intracellular] <=> alpha-D-Glucose 6-phosphate [intracellular]
308. AMP:pyrophosphate phosphoribosyltransferase: Adenine [intracellular] + 5-Phospho-alpha-D-ribose 1-diphosphate [intracellular] => AMP [intracellular] + Pyrophosphate [intracellular] + H+ [intracellular]
309. ABC-T: (Cobalt): Cobalt (E) [extracellular] + ATP [intracellular] + H2O [intracellular] => Cobalt [intracellular] + ADP [intracellular] + Orthophosphate [intracellular] + H+ [intracellular]
310. Symport: (Biotin:H+): Biotin (E) [extracellular] + H+ (pmf associated) [intracellular] => Biotin [intracellular] + H+ [intracellular]
311. ABC-T: (Thiamin): Thiamin (E) [extracellular] + ATP [intracellular] + H2O [intracellular] => Thiamin [intracellular] + ADP [intracellular] + Orthophosphate [intracellular] + H+ [intracellular]
312. Symport: (Folate:H+): Folate (E) [extracellular] + H+ (pmf associated) [intracellular] => Folate [intracellular] + H+ [intracellular]
313. ABC-T: (Sulfate): Sulfate (E) [extracellular] + ATP [intracellular] + H2O [intracellular] => Sulfate [intracellular] + ADP [intracellular] + Orthophosphate [intracellular] + H+ [intracellular]
314. Symport: (Orthophosphate:H+): Orthophosphate (E) [extracellular] + H+ (pmf associated) [intracellular] => Orthophosphate [intracellular] + H+ [intracellular]
315. ATP:pyruvate,water phosphotransferase: ATP [intracellular] + Pyruvate [intracellular] + H2O [intracellular] => AMP [intracellular] + Phosphoenolpyruvate [intracellular] + Orthophosphate [intracellular] + 2 H+ [intracellular]
316. ABC-T: Orthophosphate: Orthophosphate (E) [extracellular] + ATP [intracellular] + H2O [intracellular] => ADP [intracellular] + H+ [intracellular] + 2 Orthophosphate [intracellular]
317. Symport: (Nitrate: H+): Nitrate (E) [extracellular] + H+ (pmf associated) [intracellular] => Nitrate [intracellular] + H+ [intracellular]
318. ABC-T: Iron: Iron (E) [extracellular] + H2O [intracellular] + ATP [intracellular] => Iron [intracellular] + ADP [intracellular] + H+ [intracellular] + Orthophosphate [intracellular]
319. S-Adenosyl-L-homocysteine hydrolase: S-Adenosyl-L-homocysteine [intracellular] + H2O [intracellular] <=> Adenosine [intracellular] + L-Homocysteine [intracellular]
320. Exchange: (L-Tyrosine): (nothing) => L-Tyrosine (E) [extracellular]
321. Free: (H2O): (nothing) => H2O (E) [extracellular]
322. O-Succinylbenzoate:CoA ligase (AMP-forming): ATP [intracellular] + 2-Succinylbenzoate [intracellular] + CoA [intracellular] => AMP [intracellular] + Pyrophosphate [intracellular] + 2-Succinylbenzoyl-CoA [intracellular] + H+ [intracellular]
323. trans,trans-Farnesyl-diphosphate:isopentenyl-diphosphate: trans,trans-Farnesyl diphosphate [intracellular] + Isopentenyl diphosphate [intracellular] => Pyrophosphate [intracellular] + Geranylgeranyl diphosphate [intracellular] + H+ [intracellular]
324. 5,10-Methylenetetrahydrofolate:glycine hydroxymethyltransferase: Tetrahydrofolate [intracellular] + L-Serine [intracellular] + H+ [intracellular] => 5,10-Methylenetetrahydrofolate [intracellular] + Glycine [intracellular] + H2O [intracellular]
325. Exchange: (L-Asparagine): (nothing) => L-Asparagine (E) [extracellular]
326. Exchange: (L-Isoleucine): (nothing) => L-Isoleucine (E) [extracellular]
327. Exchange: (Iron): (nothing) => Iron (E) [extracellular]
328. Phosphoribosyl-AMP 1,6-hydrolase: Phosphoribosyl-AMP [intracellular] + H2O [intracellular] <=> 5-(5-Phospho-D-ribosylaminoformimino)-1-(5-phosphoribosyl)- [intracellular]
329. Phosphoribosyl-ATP pyrophosphohydrolase: Phosphoribosyl-ATP [intracellular] + H2O [intracellular] <=> Phosphoribosyl-AMP [intracellular] + Pyrophosphate [intracellular] + 2 H+ [intracellular]
330. Free: (CO2): (nothing) => CO2 (E) [extracellular]
331. 3.5.1.10: 10-Formyltetrahydrofolate [intracellular] + H2O [intracellular] => Formate [intracellular] + Tetrahydrofolate [intracellular] + H+ [intracellular]
332. -: Geranylgeranyl diphosphate [intracellular] + 3 NADPH [intracellular] + 3 H+ [intracellular] <=> Phytyl diphosphate [intracellular] + 3 NADP+ [intracellular]
333. Free: (Oxygen): (nothing) => Oxygen (E) [extracellular]
334. 6.3.2.17: ATP [intracellular] + Tetrahydrofolate [intracellular] + L-Glutamate [intracellular] <=> ADP [intracellular] + Orthophosphate [intracellular] + Tetrahydrofolyl-[Glu](2) [intracellular] + H+ [intracellular]
335. 4.2.1.-: 2-Succinyl-6-hydroxy-2,4-cyclohexadiene-1-carboxylate [intracellular] => 2-Succinylbenzoate [intracellular] + H2O [intracellular]
336. Geranylgeranyl-diphosphate:geranylgeranyl-diphosphate: 2 Geranylgeranyl diphosphate [intracellular] => Pyrophosphate [intracellular] + Prephytoene diphosphate [intracellular] + H+ [intracellular]
337. MJ0400 Homolog reaction: L-Aspartate 4-semialdehyde [intracellular] + 6-Deoxy-5-ketofructose 1-phosphate [intracellular] + 3 H+ [intracellular] => Hydroxypyruvaldehyde 3-P [intracellular] + Compound I [intracellular]
338. Symport: (Thymidine:H+): Thymidine (E) [extracellular] + H+ (pmf associated) [intracellular] <=> Thymidine [intracellular] + H+ [intracellular]
339. Symport: (Cytidine:H+): Cytidine (E) [extracellular] + H+ (pmf associated) [intracellular] <=> Cytidine [intracellular] + H+ [intracellular]
340. Symport: (Guanosine:H+): Guanosine (E) [extracellular] + H+ (pmf associated) [intracellular] <=> Guanosine [intracellular] + H+ [intracellular]
341. Symport: (Deoxyadenosine:H+): Deoxyadenosine (E) [extracellular] + H+ (pmf associated) [intracellular] <=> Deoxyadenosine [intracellular] + H+ [intracellular]
342. Symport: (Deoxyuridine:H+): Deoxyuridine (E) [extracellular] + H+ (pmf associated) [intracellular] <=> Deoxyuridine [intracellular] + H+ [intracellular]
343. Symport: (Deoxycytidine:H+): Deoxycytidine (E) [extracellular] + H+ (pmf associated) [intracellular] <=> Deoxycytidine [intracellular] + H+ [intracellular]
344. Symport: (Deoxyguanosine:H+): Deoxyguanosine (E) [extracellular] + H+ (pmf associated) [intracellular] <=> Deoxyguanosine [intracellular] + H+ [intracellular]
345. ABC-T: (Adenosine-GDP-Cobinamide): Adenosine-GDP-Cobinamide (E) [extracellular] + ATP [intracellular] + H2O [intracellular] => Adenosine-GDP-cobinamide [intracellular] + ADP [intracellular] + Orthophosphate [intracellular] + H+ [intracellular]
346. 4-amino-4-deoxychorismate pyruvate-lyase: 4-amino-4-deoxychorismate [intracellular] <=> 4-Aminobenzoate [intracellular] + Pyruvate [intracellular] + H+ [intracellular]
347. ABC-T: (D-Glucose): D-Glucose (E) [extracellular] + ATP [intracellular] + H2O [intracellular] => D-Glucose [intracellular] + ADP [intracellular] + H+ [intracellular] + Orthophosphate [intracellular]
348. Exchange: (L-Csyteine): (nothing) => L-Cysteine (E) [extracellular]
349. (S)-Methylmalonate semialdehyde:NAD+ oxidoreductase: (S)-Methylmalonate semialdehyde [intracellular] + CoA [intracellular] + NAD+ [intracellular] => Propanoyl-CoA [intracellular] + CO2 [intracellular] + NADH [intracellular]
350. Exchange: (L-Proline): (nothing) => L-Proline (E) [extracellular]
351. Exchange: (L-Glutamine): (nothing) => L-Glutamine (E) [extracellular]
352. Exchange: (L-Glutamate): (nothing) => L-Glutamate (E) [extracellular]
353. Exchange: (L-Alanine): (nothing) => L-Alanine (E) [extracellular]
354. 5,6,7,8-Tetrahydrofolate:NADP+ oxidoreductase: Dihydrofolate [intracellular] + NADPH [intracellular] + H+ [intracellular] => Tetrahydrofolate [intracellular] + NADP+ [intracellular]
355. Exchange: (L-Serine): (nothing) => L-Serine (E) [extracellular]
356. ATP:nucleoside-diphosphate phosphatransferase: ATP [intracellular] + ADP [intracellular] <=> ADP [intracellular] + ATP [intracellular]
357. Exchange: (Orthophosphate): (nothing) => Orthophosphate (E) [extracellular]
358. Symport: (Adenosine:H+): Adenosine (E) [extracellular] + H+ (pmf associated) [intracellular] <=> Adenosine [intracellular] + H+ [intracellular]
359. Exchange: (Nitrate): (nothing) => Nitrate (E) [extracellular]
360. ATP:AMP phosphotransferase: ATP [intracellular] + AMP [intracellular] <=> 2 ADP [intracellular]
361. Exchange: (L-Threonine): (nothing) => L-Threonine (E) [extracellular]
362. Exchange: (L-Aspartate): (nothing) => L-Aspartate (E) [extracellular]
363. Diffusion: (Oxygen): Oxygen (E) [extracellular] <=> Oxygen [intracellular]
364. Diffusion: (Hydrogen): Hydrogen (E) [extracellular] <=> Hydrogen [intracellular]
365. Diffusion: (H2O): H2O (E) [extracellular] <=> H2O [intracellular]
366. Diffusion: (CO2): CO2 (E) [extracellular] <=> CO2 [intracellular]
367. Symport: (Glycerol 1-P:H+): Glycerol 1-phosphate (E) [extracellular] + H+ (pmf associated) [intracellular] <=> Glycerol 1-phosphate [intracellular] + H+ [intracellular]
368. ATP:dephospho-CoA 3'-phosphotransferase: ATP [intracellular] + Dephospho-CoA [intracellular] => ADP [intracellular] + CoA [intracellular] + H+ [intracellular]
369. Urea amidohydrolase: Urea [intracellular] + H2O [intracellular] => CO2 [intracellular] + 2 NH3 [intracellular]
370. L-Tyrosine:2-oxoglutarate aminotransferase: L-Tyrosine [intracellular] + 2-Oxoglutarate [intracellular] <=> 3-(4-Hydroxyphenyl)pyruvate [intracellular] + L-Glutamate [intracellular]
371. Reversible-T: (Ammonia): NH3 (E) [extracellular] <=> NH3 [intracellular]
372. 5.4.3.8: 5-Aminolevulinate [intracellular] <=> (S)-4-Amino-5-oxopentanoate [intracellular]
373. ABC-T: (D-Ribose): D-Ribose (E) [extracellular] + ATP [intracellular] + H2O [intracellular] => D-Ribose [intracellular] + ADP [intracellular] + Orthophosphate [intracellular] + H+ [intracellular]
374. 4.1.1.25: L-Tyrosine [intracellular] + H+ [intracellular] => Tyramine [intracellular] + CO2 [intracellular]
375. Antiport: (Oxalate:Formate): Oxalate (E) [extracellular] + Formate [intracellular] => Oxalate [intracellular] + Formate (E) [extracellular]
376. Diffusion: (Cl-): Cl- [intracellular] => Cl- (E) [extracellular]
377. 4.2.3.12: 2-Amino-4-hydroxy-6-(erythro-1,2,3-trihydroxypropyl) [intracellular] => 6-Pyruvoyltetrahydropterin [intracellular] + Triphosphate [intracellular] + H+ [intracellular]
378. Exchange (L-Tryptophan): (nothing) => L-Tryptophan (E) [extracellular]
379. 2.3.1.16: CoA [intracellular] + 2-Methylacetoacetyl-CoA [intracellular] => Propanoyl-CoA [intracellular] + Acetyl-CoA [intracellular]
380. Exchange: (Sulfate): (nothing) => Sulfate (E) [extracellular]
381. Propinol adenylate:CoA ligase (AMP-forming): Propinol adenylate [intracellular] + CoA [intracellular] <=> AMP [intracellular] + Propanoyl-CoA [intracellular] + H+ [intracellular]
382. Exchange: (Glycine): (nothing) => Glycine (E) [extracellular]
383. Exchange: (L-Histidine): (nothing) => L-Histidine (E) [extracellular]
384. Propanoyl-CoA:(acceptor) 2,3-oxidoreductase: Propanoyl-CoA [intracellular] + FAD [intracellular] <=> FADH2 [intracellular] + Propenoyl-CoA [intracellular]
385. Exchange: (L-Arginine): (nothing) => L-Arginine (E) [extracellular]
386. (S)-2-Methyl-3-oxopropanoyl-CoA carboxy-lyase: (S)-2-Methyl-3-oxopropanoyl-CoA [intracellular] + H+ [intracellular] => Propanoyl-CoA [intracellular] + CO2 [intracellular]
387. (R)-Mevalonate:NADP+ oxidoreductase (CoA acylating): (S)-3-Hydroxy-3-methylglutaryl-CoA [intracellular] + 2 NADPH [intracellular] + 2 H+ [intracellular] => (R)-Mevalonate [intracellular] + CoA [intracellular] + 2 NADP+ [intracellular]
388. Geranyl-diphosphate:isopentenyl-diphosphate geranyltrans-transferase: Geranyl diphosphate [intracellular] + Isopentenyl diphosphate [intracellular] => Pyrophosphate [intracellular] + trans,trans-Farnesyl diphosphate [intracellular] + H+ [intracellular]
389. Exchange: (L-Valine): (nothing) => L-Valine (E) [extracellular]
390. 4.2.1.18: (S)-3-Hydroxy-3-methylglutaryl-CoA [intracellular] <=> 3-Methylglutaconyl-CoA [intracellular] + H2O [intracellular]
391. Exchange: (L-Leucine): (nothing) => L-Leucine (E) [extracellular]
392. Propanoate:CoA ligase (ADP-forming): ATP [intracellular] + Propanoate [intracellular] + CoA [intracellular] => ADP [intracellular] + Orthophosphate [intracellular] + Propanoyl-CoA [intracellular]
393. Exchange: (L-Methionine): (nothing) => L-Methionine (E) [extracellular]
394. Exchange: (Phenylalanine): (nothing) => L-Phenylalanine (E) [extracellular]
395. Exchange: (L-Lysine): (nothing) => L-Lysine (E) [extracellular]
396. ATP:nicotinamide-nucleotide adenylyltransferase: ATP [intracellular] + Nicotinamide D-ribonucleotide [intracellular] => Pyrophosphate [intracellular] + NAD+ [intracellular]
397. 2'-Deoxyadenosine 5'-monophosphate phosphohydrolase: dAMP [intracellular] + H2O [intracellular] => Deoxyadenosine [intracellular] + Orthophosphate [intracellular]
398. 5.1.3.2: dTDPglucose [intracellular] <=> dTDPgalactose [intracellular]
399. N2-Acetyl-L-ornithine:2-oxoglutarate aminotransferase: N-Acetylornithine [intracellular] + 2-Oxoglutarate [intracellular] <=> N-Acetyl-L-glutamate 5-semialdehyde [intracellular] + L-Glutamate [intracellular]
400. ATP:nucleoside-diphosphate phosphatransferase: ATP [intracellular] + IDP [intracellular] <=> ADP [intracellular] + ITP [intracellular]
401. L-Cystathionine Lysteine-lyase (deaminating): L-Cysteine [intracellular] + NH3 [intracellular] + 2-Oxobutanoate [intracellular] + H+ [intracellular] => L-Cystathionine [intracellular] + H2O [intracellular]
402. ATP:(d)GMP phosphotransferase: ATP [intracellular] + dGMP [intracellular] <=> ADP [intracellular] + dGDP [intracellular]
403. ATP:dTMP phosphotransferase: ATP [intracellular] + dTMP [intracellular] <=> ADP [intracellular] + dTDP [intracellular]
404. ATP:nucleoside-diphosphate phosphatransferase: ATP [intracellular] + dTDP [intracellular] <=> ADP [intracellular] + dTTP [intracellular]
405. ATP:dTMP phosphotransferase: ATP [intracellular] + dUMP [intracellular] <=> ADP [intracellular] + dUDP [intracellular]
406. Carbon-dioxide:ammonia ligase: 2 ATP [intracellular] + NH3 [intracellular] + CO2 [intracellular] + H2O [intracellular] => 2 ADP [intracellular] + Orthophosphate [intracellular] + Carbamoyl phosphate [intracellular] + 2 H+ [intracellular]
407. 3-Isopropylmalate hydro-lyase: 3-Isopropylmalate [intracellular] <=> 2-Isopropylmaleate [intracellular] + H2O [intracellular]
408. Neurosporene, hydrogen-donor:oxygen oxidoreductase: Neurosporene [intracellular] + Oxygen [intracellular] + NADPH [intracellular] + H+ [intracellular] => Lycopene [intracellular] + 2 H2O [intracellular] + NADP+ [intracellular]
409. 4.1.99.-: Iminoaspartate [intracellular] + Glycerone phosphate [intracellular] => Pyridine-2,3-dicarboxylate [intracellular] + 2 H2O [intracellular] + Orthophosphate [intracellular]
410. ABC-T: (Glycerol): Glycerol (E) [extracellular] + ATP [intracellular] + H2O [intracellular] => Glycerol [intracellular] + ADP [intracellular] + Orthophosphate [intracellular] + H+ [intracellular]
411. Acetaldehyde:NAD+ oxidoreductase: Acetaldehyde [intracellular] + NAD+ [intracellular] + H2O [intracellular] => Acetate [intracellular] + NADH [intracellular] + 2 H+ [intracellular]
412. Halorhodopsin: (Cl-): Cl- (E) [extracellular] + Photon [intracellular] => Cl- [intracellular]
413. Succinate-semialdehyde:NAD+ oxidoreductase: Succinate semialdehyde [intracellular] + NAD+ [intracellular] + H2O [intracellular] => Succinate [intracellular] + NADH [intracellular] + 2 H+ [intracellular]
414. Diffusion: (Formate): Formate [intracellular] => Formate (E) [extracellular]
415. ABC-T: (D-Galactose): D-Galactose (E) [extracellular] + ATP [intracellular] + H2O [intracellular] => D-Galactose [intracellular] + ADP [intracellular] + H+ [intracellular] + Orthophosphate [intracellular]
416. Symport: (Acetate:H+): Acetate (E) [extracellular] + H+ (pmf associated) [intracellular] <=> Acetate [intracellular] + H+ [intracellular]
417. ATP:carbamate phosphotransferase: ADP [intracellular] + Carbamoyl phosphate [intracellular] + H+ [intracellular] => ATP [intracellular] + NH3 [intracellular] + CO2 [intracellular]
418. MJ1249 homolog reaction: NAD+ [intracellular] + Compound I [intracellular] => NADH [intracellular] + 2-Amino-3,7-dideoxy-D-threo-hept-6-ulosonic acid [intracellular]
419. Xanthosine:orthophosphate ribosyltransferase: Xanthosine [intracellular] + Orthophosphate [intracellular] <=> Xanthine [intracellular] + D-Ribose 1-phosphate [intracellular]
420. ABC-T: (Cobamide Coenzyme): Cobamide coenzyme (E) [extracellular] + ATP [intracellular] + H2O [intracellular] => Cobamide coenzyme [intracellular] + ADP [intracellular] + H+ [intracellular] + Orthophosphate [intracellular]
421. L-Aspartate-4-semialdehyde:NADP+ oxidoreductase (phosphorylating): L-Aspartate 4-semialdehyde [intracellular] + Orthophosphate [intracellular] + NADP+ [intracellular] <=> 4-Phospho-L-aspartate [intracellular] + NADPH [intracellular] + H+ [intracellular]
422. Succinate-semialdehyde:NADP+ oxidoreductase: Succinate semialdehyde [intracellular] + NADP+ [intracellular] + H2O [intracellular] => Succinate [intracellular] + NADPH [intracellular] + 2 H+ [intracellular]
423. L-Aspartate-4-semialdehyde hydro-lyase (adding pyruvate and: L-Aspartate 4-semialdehyde [intracellular] + Pyruvate [intracellular] <=> L-2,3-Dihydrodipicolinate [intracellular] + 2 H2O [intracellular]
424. ATP:D-Gluconate 6-phosphotransferase: ATP [intracellular] + D-Gluconic acid [intracellular] => ADP [intracellular] + 6-Phospho-D-gluconate [intracellular] + H+ [intracellular]
425. Nicotinate-nucleotide:dimethylbenzimidazole: Dimethylbenzimidazole [intracellular] <=> Riboflavin [intracellular]
426. S-(2-Hydroxyacyl)glutathione hydrolase: (R)-S-Lactoylglutathione [intracellular] + H2O [intracellular] => Glutathione [intracellular] + (R)-Lactate [intracellular] + H+ [intracellular]
427. L-Aspartate 1-carboxy-lyase: L-Aspartate [intracellular] + H+ [intracellular] => beta-Alanine [intracellular] + CO2 [intracellular]
428. Prephenate:NAD+ oxidoreductase(decarboxylating): Prephenate [intracellular] + NAD+ [intracellular] <=> 3-(4-Hydroxyphenyl)pyruvate [intracellular] + CO2 [intracellular] + NADH [intracellular]
429. 3.5.4.5; 3.5.4.14: Deoxycytidine [intracellular] + H2O [intracellular] => Deoxyuridine [intracellular] + NH3 [intracellular]
430. 2.4.2.4: Deoxyuridine [intracellular] + Orthophosphate [intracellular] + 2 H+ [intracellular] => Uracil [intracellular] + Deoxy-ribose 1-phosphate [intracellular]
431. 1.4.3.16: L-Aspartate [intracellular] + Oxygen [intracellular] => Iminoaspartate [intracellular] + H2O2 [intracellular] + H+ [intracellular]
432. ATP:L-aspartate 4-phosphotransferase: ATP [intracellular] + L-Aspartate [intracellular] <=> ADP [intracellular] + 4-Phospho-L-aspartate [intracellular] + H+ [intracellular]
433. Nicotinate D-ribonucleotide:pyrophosphate phosphoribosyltransferase: Nicotinate [intracellular] + 5-Phospho-alpha-D-ribose 1-diphosphate [intracellular] => Nicotinate D-ribonucleotide [intracellular] + Pyrophosphate [intracellular]
434. L-Asparagine amidohydrolase: L-Asparagine [intracellular] + H2O [intracellular] => L-Aspartate [intracellular] + NH3 [intracellular]
435. GTP 7,8-8,9-dihydrolase: 2,5-Diaminopyrimidine nucleoside triphosphate [intracellular] => 2,5-Diamino-6-(5'-triphosphoryl-3',4'-trihydroxy-2'-oxopentyl)- [intracellular]
436. 4.1.3.1: Isocitrate [intracellular] => Succinate [intracellular] + Glyoxylate [intracellular]
437. Formamidopyrimidine nucleoside triphosphate 7,8-8,9-dihydrolase: Formamidopyrimidine nucleoside triphosphate [intracellular] + H2O [intracellular] => 2,5-Diaminopyrimidine nucleoside triphosphate [intracellular] + Formate [intracellular] + H+ [intracellular]
438. L-Leucine:2-oxoglutarate aminotransferase: L-Leucine [intracellular] + 2-Oxoglutarate [intracellular] <=> 4-Methyl-2-oxopentanoate [intracellular] + L-Glutamate [intracellular]
439. (R)-Pantoate:NADP+ 2-oxidoreductase: (R)-Pantoate [intracellular] + NADP+ [intracellular] <=> 2-Dehydropantoate [intracellular] + NADPH [intracellular] + H+ [intracellular]
440. O3-Acetyl-L-serine acetate-lyase (adding hydrogen sulfide): O-Acetyl-L-serine [intracellular] + Hydrogen sulfide [intracellular] + H+ [intracellular] => L-Cysteine [intracellular] + Acetate [intracellular]
441. (R)-Pantoate:beta-alanine ligase (AMP-forming): ATP [intracellular] + (R)-Pantoate [intracellular] + beta-Alanine [intracellular] => AMP [intracellular] + Pyrophosphate [intracellular] + Pantothenate [intracellular] + 2 H+ [intracellular]
442. Tetradecanoyl-CoA:(acceptor) 2,3-oxidoreductase: Tetradecanoyl-CoA [intracellular] + FAD [intracellular] => trans-Tetradec-2-enoyl-CoA [intracellular] + FADH2 [intracellular]
443. Myristoyl-CoA:acetylCoA C-myristoyltransferase: Tetradecanoyl-CoA [intracellular] + Acetyl-CoA [intracellular] <=> CoA [intracellular] + 3-Oxopalmitoyl-CoA [intracellular]
444. 2.1.1.107: 2 S-Adenosyl-L-methionine [intracellular] + Uroporphyrinogen III [intracellular] <=> 2 S-Adenosyl-L-homocysteine [intracellular] + Precorrin 2 [intracellular] + 2 H+ [intracellular]

This is Gonzalez2010_N_pharaonis_metabolism (BioModels MODEL1011080001).

Publication: PMID 20543878

This is metabolic network reconstruction of Natronomonas pharaonis described in the article
Characterization of growth and metabolism of the haloalkaliphile Natronomonas pharaonis.
Gonzalez O, Oberwinkler T, Mansueto L, Pfeiffer F, Mendoza E, Zimmer R, Oesterhelt D. PLoS Comput Biol. 2010 Jun 3;6(6):e1000799. PMID: 20543878 , DOI: e1000799. doi:10.1371/journal.pcbi.1000799
Abstract:
Natronomonas pharaonis is an archaeon adapted to two extreme conditions: high salt concentration and alkaline pH. It has become one of the model organisms for the study of extremophilic life. Here, we present a genome-scale, manually curated metabolic reconstruction for the microorganism. The reconstruction itself represents a knowledge base of the haloalkaliphile's metabolism and, as such, would greatly assist further investigations on archaeal pathways. In addition, we experimentally determined several parameters relevant to growth, including a characterization of the biomass composition and a quantification of carbon and oxygen consumption. Using the metabolic reconstruction and the experimental data, we formulated a constraints-based model which we used to analyze the behavior of the archaeon when grown on a single carbon source. Results of the analysis include the finding that Natronomonas pharaonis, when grown aerobically on acetate, uses a carbon to oxygen consumption ratio that is theoretically near-optimal with respect to growth and energy production. This supports the hypothesis that, under simple conditions, the microorganism optimizes its metabolism with respect to the two objectives. We also found that the archaeon has a very low carbon efficiency of only about 35%. This inefficiency is probably due to a very low P/O ratio as well as to the other difficulties posed by its extreme environment.
This model was downloaded from the supplemetary materials to the article. To make this file valid SBML, some minor changes had to be done. The reaction Test_sink and empty lists were removed. (part 4 of 6)